Automatic matches of the figure's words to Mus musculus gene names (unchecked): Smad2, Smad3, Smad4, Cd44

Caption: IL-4 mediates the functions of Th2 cells. IL-4 induces the alternative activation of M2 macrophages, which, in turn, secrete TGF-β1, stimulating fibroblast proliferation. The TGF-β type I and type II receptors (TGFRI and II) activate several intracellular signaling cascades, including the canonical SMAD2/3-4 and the noncanonical PI3K/AKT pathways. Once active, TGFRI triggers the complex SMAD2/3-4 that binds profibrotic genes and induces fibrogenic proteins expression such as α-SMA and Collagen I (mature), resulting in induction myofibroblast activation and ECM deposition. The PI3K/AKT pathway, on the other hand, increases the resistance of fibroblasts and the proliferation of myofibroblasts. Furthermore, once the CD44v6/HA complex is formed, the PI3K/AKT pathway leads to fibroblasts’ resistance to apoptosis. This CD44v6/HA interaction increases the production of MMP-9, which leads to the activation of TGF-β1.
Paper: COVID-19: Immunohistochemical Analysis of TGF-β Signaling Pathways in Pulmonary Fibrosis. Caroline Busatta Vaz de Paula, et al. Int J Mol Sci. 2022 Jan;23(1):168. PMC8745764, F5
Pathway figure: COVID-19: Immunohistochemical Analysis of TGFB Signaling Pathways in Pulmonary Fibrosis
